An enzyme

Reaction:
* S-adenosyl-L-methionine + cytosine2870 in 25S rRNA = S-adenosyl-L-homocysteine + 5-methylcytosine2870 in 25S rRNA

Substrates:
* S-adenosyl-L-methionine; cytosine2870 in 25S rRNA

Products:
* S-adenosyl-L-homocysteine; 5-methylcytosine2870 in 25S rRNA

Name of this enzyme: 25S rRNA (cytosine2870-C5)-methyltransferase
EC 2.1.1.310
Class: Transferases > Transferring one-carbon groups > Methyltransferases
Systematic name: S-adenosyl-L-methionine:25S rRNA (cytosine2870-C5)-methyltransferase
Also called: NOP2 (gene name)

Comment:
* The enzyme, found in eukaryotes, is specific for cytosine2870 of the 25S ribosomal RNA. The numbering corresponds to the enzyme from the yeast Saccharomyces cerevisiae [1].

Orthologs:
* 25S rRNA (cytosine2870-C5)-methyltransferase (NOP2, K14835): human NOP2; budding yeast NOP2; Arabidopsis AT4G17590, AT4G26600, OLI2

History:
* EC 2.1.1.310 created 2014

References:
* Sharma S et al. Yeast Nop2 and Rcm1 methylate C2870 and C2278 of the 25S rRNA, respectively. Nucleic Acids Res 41:9062-76 (2013) PMID:23913415
